Left side:
- 3-O-{alpha-L-Rha-(1->3)-[beta-D-Gal-(1->2)]-beta-D-GlcA}-quillate [3-O-{α-L-Rha-(1→3)-[β-D-Gal-(1→2)]-β-D-GlcA}-quillate]: CHEBI:234183; formula C48H72O20, charge -2; SMILES C[C@@H]1O[C@@H](O[C@H]2[C@H](O)[C@@H](C(=O)[O-])O[C@@H](O[C@H]3CC[C@]4(C)[C@H]5CC=C6[C@@H]7CC(C)(C)CC[C@]7(C(=O)[O-])[C@H](O)C[C@@]6(C)[C@]5(C)CC[C@H]4[C@]3(C)C=O)[C@@H]2O[C@@H]2O[C@H](CO)[C@H](O)[C@H](O)[C@H]2O)[C@H](O)[C@H](O)[C@H]1O
- UDP-4-dehydro-6-deoxy-alpha-D-glucose [UDP-4-dehydro-6-deoxy-α-D-glucose(2−)]: CHEBI:85329; formula C15H20N2O16P2, charge -2; SMILES C[C@H]1O[C@H](OP(=O)([O-])OP(=O)([O-])OC[C@H]2O[C@@H](n3ccc(=O)[nH]c3=O)[C@H](O)[C@@H]2O)[C@H](O)[C@@H](O)C1=O
Right side:
- 3-O-{alpha-L-Rha-(1->3)-[beta-D-Gal-(1->2)]-beta-D-GlcA}-quillaic acid 4-dehydro-6-deoxy-beta-D-Glc ester [3-O-{α-L-Rha-(1→3)-[β-D-Gal-(1→2)]-β-D-GlcA}-quillaic acid 4-dehydro-6-deoxy-β-D-Glc ester(1−)]: CHEBI:234182; formula C54H81O24, charge -1; SMILES C[C@@H]1O[C@@H](O[C@H]2[C@H](O)[C@@H](C(=O)[O-])O[C@@H](O[C@H]3CC[C@]4(C)[C@H]5CC=C6[C@@H]7CC(C)(C)CC[C@]7(C(=O)O[C@@H]7O[C@H](C)C(=O)[C@H](O)[C@H]7O)[C@H](O)C[C@@]6(C)[C@]5(C)CC[C@H]4[C@]3(C)C=O)[C@@H]2O[C@@H]2O[C@H](CO)[C@H](O)[C@H](O)[C@H]2O)[C@H](O)[C@H](O)[C@H]1O
- UDP [UDP(3−)]: CHEBI:58223; formula C9H11N2O12P2, charge -3; SMILES O=c1ccn([C@@H]2O[C@H](COP(=O)([O-])OP(=O)([O-])[O-])[C@@H](O)[C@H]2O)c(=O)[nH]1
Reaction SMILES (left to right): [H][C@]12CC=C3[C@]4([H])CC(C)(C)CC[C@]4(C(=O)[O-])[C@H](O)C[C@@]3(C)[C@]1(C)CC[C@]1([H])[C@]2(C)CC[C@H](O[C@@H]2O[C@H](C(=O)[O-])[C@@H](O)[C@H](O[C@@H]3O[C@@H](C)[C@H](O)[C@@H](O)[C@H]3O)[C@H]2O[C@@H]2O[C@H](CO)[C@H](O)[C@H](O)[C@H]2O)[C@@]1(C)C=O.C[C@H]1O[C@H](OP(=O)([O-])OP(=O)([O-])OC[C@H]2O[C@@H](N3C=CC(=O)NC3=O)[C@H](O)[C@@H]2O)[C@H](O)[C@@H](O)C1=O>>[H][C@]12CC=C3[C@]4([H])CC(C)(C)CC[C@]4(C(=O)O[C@@H]4O[C@H](C)C(=O)[C@H](O)[C@H]4O)[C@H](O)C[C@@]3(C)[C@]1(C)CC[C@]1([H])[C@]2(C)CC[C@H](O[C@@H]2O[C@H](C(=O)[O-])[C@@H](O)[C@H](O[C@@H]3O[C@@H](C)[C@H](O)[C@@H](O)[C@H]3O)[C@H]2O[C@@H]2O[C@H](CO)[C@H](O)[C@H](O)[C@H]2O)[C@@]1(C)C=O.O=C1C=CN([C@@H]2O[C@H](COP(=O)([O-])OP(=O)([O-])[O-])[C@@H](O)[C@H]2O)C(=O)N1
Status: approved, chemically balanced.

Literature: PMID:36952412

These participants make up RHEA:85099: 3-O-{alpha-L-Rha-(1->3)-[beta-D-Gal-(1->2)]-beta-D-GlcA}-quillate + UDP-4-dehydro-6-deoxy-alpha-D-glucose = 3-O-{alpha-L-Rha-(1->3)-[beta-D-Gal-(1->2)]-beta-D-GlcA}-quillaic acid 4-dehydro-6-deoxy-beta-D-Glc ester + UDP
Cross-references: KEGG R13156
